Automatic matches of the figure's words to Homo sapiens gene names (unchecked): TKT, CPD, LDHA, SOD1, CFD, PPARGC1A, TPM2, DLAT, PPARG, PDHB, CAT, HADHB, HADHA, ETHE1, PPARA, HADH, TXN

Caption: Peroxisome proliferator-activated receptor (PPAR)-related fasting response in heart. Cytoscape was used to display predicted upstream PPAR-related changes in the heart in response to fasting. Predicted changes were determined through Ingenuity Pathway Analysis (IPA) (Qiagen) using the information from Supplemental Table 4.
Paper: Discordant signaling and autophagy response to fasting in hearts of obese mice: Implications for ischemia tolerance. Allen M. Andres, et al. Am J Physiol Heart Circ Physiol. 2016 Jul 1;311(1):H219-H228. PMC4967197, F5
Pathway figure: Peroxisome proliferator-activated receptor (PPAR)-related fasting response in heart
